LTBR signaling pathway in lymphatic endothelial cell (LEC)
LTβR Signaling Controls Lymphatic Migration of Immune Cells. Wenji Piao, et al. Cells. 2021 Apr;10(4):747. PMC8065509, F2

The LTβR signaling pathway in lymphatic endothelial cell (LEC). LTα1β2 engagement of LTβR initiates the recruitment of TRAF2 and TRAF3 to the LTβR complex, where TRAF2 and TRAF3 are degraded by cIAP1/2, and result in NF-κB-inducing kinase (NIK) stabilization and accumulation. NIK complexed with IKKα is activated and leads to the homodimeric IKKα phosphorylation. Eventually, the p100 precursor binding with RelB is cleaved to p52 and causes RelB-p52 heterodimeric complex translocation to the nucleus to initiate chemokine gene transcription. LTβR ligation also activates IKKα/β phosphorylation and RelA/p50 nuclear translocation, which leads to gene transcription of inflammatory and cell adhesion molecules. TRAF-2-mediated K63 ubiquitination of cIAP1/2 is also linked to the activation of canonical NFκB pathway.

Possible Homo sapiens genes, matched automatically to the figure's text: LTBR, TRAF3, TRAF2, TRADD
